TNF-Alpha-activated canonical nuclear factor kappa-light-chain-enhancer of activated B cells (NFKB) signaling pathway
NF-κB Pathways in the Pathogenesis of Multiple Sclerosis and the Therapeutic Implications. Saskia M. Leibowitz, et al. Front Mol Neurosci. 2016;9:84. PMC5023675, F1

The TNF-α-activated canonical nuclear factor kappa-light-chain-enhancer of activated B cells (NF-κB) signaling pathway. TNF-α triggers TNF-R1 receptor trimerization. TNF receptor type 1-associated death domain protein (TRADD) is then recruited which, in turn, recruits TNF receptor-associated factor 2 (TRAF2) and receptor-interacting protein 1 (RIP1). TRAF2 mediates K63-linked polyubiquitination of RIP1 which allows recruitment of TAB2 and NF-κB essential modulator (NEMO). Following this, TAB2 recruits transforming growth factor beta-activated kinase 1 (TAK1) while NEMO and TRAF2 recruit the IKK complex. TAK1 phosphorylates IKKβ which then phosphorylates IκB-α. IκB-α is then ubiquitinated and degraded, releasing NF-κB and allowing translocation into the nucleus. P, phosphate; U, ubiquitin.

Candidate Homo sapiens genes, from OCR of the figure and alias matching: TRADD, TRAF2, TAB2
